ACOT2 (Homo sapiens): relations recorded in HumanCyc
The pairs below are inferred automatically from reactions and complexes. Any citations are for those, not for the pair itself.

ACOT2 catalyses a step that precedes the step catalysed by AACS [PMID 16940157]; ABHD14B [PMID 16940157, 31478652]; ACAA1 [PMID 1679347, 3597357, 3821403, 4062874, 6766863, 7487879 and 34 more]; ACAA2 [PMID 3597357, 4062874, 7649996, 7775433, 7923814, 9153233 and 22 more]; ACAT1 [PMID 676035, 3709573, 5725512, 9153233, 10092594, 10578051 and 13 more]; ACAT2 [PMID 15733928, 16940157]; ACLY [PMID 16940157, 22718913]; ACSF3 [PMID 15469937, 16940157, 17762044, 20470824, 21846720, 22465940 and 3 more]; ACSL3 [PMID 9153233, 9784915, 10092594, 10479480, 10578051, 10675551 and 10 more]; ACSL6 [PMID 15655248, 16940157]; ACSM1 [PMID 3297476, 9153233, 10092594, 10434065, 10578051, 10817395 and 13 more]; ACSM3 [PMID 16940157]; ACSM4 [PMID 3705620, 5862532, 10434065, 12616642, 16940157, 20470824 and 4 more]; ACSM5 [PMID 3705620, 5862532, 10434065, 12616642, 16940157, 20470824 and 4 more]; ACSM6 [PMID 16940157]; ACSS1 [PMID 4326157, 9153233, 10092594, 10578051, 10817395, 10944470 and 13 more]; ACSS2 [PMID 10843999, 16940157]; ACSS3 [PMID 16788062, 16940157, 17762044, 20470824, 22465940, 22586271 and 2 more]; ALDH1B1 [PMID 16940157]; ALDH3A1 [PMID 16940157]; ALDH3B1 [PMID 16940157]; ALDH3B2 [PMID 16940157]; ALDH6A1 [PMID 1527093, 6418146, 9153233, 10092594, 10578051, 10817395 and 12 more]; BCKDHA [PMID 1429740, 2188967, 2365818, 2914958, 3718468, 7918575 and 19 more]; BCKDHB [PMID 1429740, 2188967, 2365818, 2699399, 2914958, 3718468 and 21 more].
ACOT2 catalyses a step that precedes the step catalysed by CPT1A [PMID 9691089, 16940157]; CPT1B [PMID 9344464, 16940157]; CPT1C [PMID 16940157]; CPT2 [PMID 1528846, 1988962, 7711730, 9153233, 10092594, 10578051 and 13 more]; DBT [PMID 1429740, 2188967, 2365818, 2914958, 3718468, 7918575 and 19 more]; DHTKD1 [PMID 2188967, 9727038, 11752427, 15946682, 16940157, 20470824 and 5 more]; DLD [PMID 1429740, 1542694, 2188967, 2365818, 2914958, 3174635 and 30 more]; HADHB [PMID 1550553, 3597357, 4062874, 7639525, 7649996, 7775433 and 28 more]; SCP2 [PMID 1703300, 9153233, 10092594, 10578051, 10706581, 10817395 and 6 more]; SLC27A4 [PMID 15653672, 16940157]; SLC27A5 [PMID 16940157].
ACOT2 controls consumption of palmitoyl-CoA(4-) [PMID 10092594, 16940157].
ACOT2 controls production of hexadecanoate [PMID 16940157].